Benzenaminium, 4,4'-(3-oxo-1,5-pentanediyl)bis(N,N-dimethyl-N-2-propenyl-), Dibromide
Anopheles gambiae, Comparative Toxicogenomics Database, MeSH D002093

Benzenaminium, 4,4'-(3-oxo-1,5-pentanediyl)bis(N,N-dimethyl-N-2-propenyl-), Dibromide results in decreased activity of protein:
- ACE1 (PMID 19607916)
